titanium dioxide (part 7 of 13)
Mus musculus, Comparative Toxicogenomics Database, MeSH C009495

- [titanium dioxide co-treated with Azoxymethane co-treated with Dextran Sulfate] results in decreased expression of CDKN1C mRNA (PMID 29950665)
- [titanium dioxide co-treated with Azoxymethane co-treated with Dextran Sulfate] results in decreased expression of CEL mRNA (PMID 29950665)
- [titanium dioxide co-treated with Azoxymethane co-treated with Dextran Sulfate] results in increased expression of CES1D mRNA (PMID 29950665)
- [titanium dioxide co-treated with Azoxymethane co-treated with Dextran Sulfate] results in increased expression of CES1E mRNA (PMID 29950665)
- Resveratrol inhibits the reaction [titanium dioxide results in increased expression of CES2A mRNA] (PMID 31298478)
- [titanium dioxide co-treated with Azoxymethane co-treated with Dextran Sulfate] results in increased expression of CES2A mRNA (PMID 29950665)
- [titanium dioxide co-treated with Azoxymethane co-treated with Dextran Sulfate] results in increased expression of CES2C mRNA (PMID 29950665)
- [titanium dioxide co-treated with Azoxymethane co-treated with Dextran Sulfate] results in increased expression of CES2E mRNA (PMID 29950665)
- [titanium dioxide co-treated with Azoxymethane co-treated with Dextran Sulfate] results in decreased expression of CES2G mRNA (PMID 29950665)
- Resveratrol inhibits the reaction [titanium dioxide results in decreased expression of CES2H mRNA] (PMID 31298478)
- Resveratrol inhibits the reaction [titanium dioxide results in decreased expression of CES3B mRNA] (PMID 31298478)
- [titanium dioxide co-treated with Azoxymethane co-treated with Dextran Sulfate] results in decreased expression of CFH mRNA (PMID 29950665)
- Resveratrol inhibits the reaction [titanium dioxide results in increased expression of CFLAR mRNA] (PMID 31298478)
- [titanium dioxide co-treated with Azoxymethane co-treated with Dextran Sulfate] results in increased expression of CFTR mRNA (PMID 29950665)
- [titanium dioxide co-treated with Azoxymethane co-treated with Dextran Sulfate] results in increased expression of CHN2 mRNA (PMID 29950665)
- [titanium dioxide co-treated with Azoxymethane co-treated with Dextran Sulfate] results in increased expression of CHRM4 mRNA (PMID 29950665)
- [titanium dioxide co-treated with Azoxymethane co-treated with Dextran Sulfate] results in decreased expression of CHRNA2 mRNA (PMID 29950665)
- [titanium dioxide co-treated with Azoxymethane co-treated with Dextran Sulfate] results in decreased expression of CHRNA7 mRNA (PMID 29950665)
- [titanium dioxide co-treated with Azoxymethane co-treated with Dextran Sulfate] results in increased expression of CHRNB3 mRNA (PMID 29950665)
- [titanium dioxide co-treated with Azoxymethane co-treated with Dextran Sulfate] results in decreased expression of CHRNE mRNA (PMID 29950665)
- [titanium dioxide co-treated with Azoxymethane co-treated with Dextran Sulfate] results in decreased expression of CHST11 mRNA (PMID 29950665)
- [titanium dioxide co-treated with Azoxymethane co-treated with Dextran Sulfate] results in increased expression of CLCA1 mRNA (PMID 29950665)
- [titanium dioxide co-treated with Azoxymethane co-treated with Dextran Sulfate] results in increased expression of CLCN2 mRNA (PMID 29950665)
- [titanium dioxide co-treated with Azoxymethane co-treated with Dextran Sulfate] results in increased expression of CLCN3 mRNA (PMID 29950665)
- [titanium dioxide co-treated with Azoxymethane co-treated with Dextran Sulfate] results in decreased expression of CLDN11 mRNA (PMID 29950665)
- Resveratrol inhibits the reaction [titanium dioxide results in decreased expression of CLEC4F mRNA] (PMID 31298478)
- [titanium dioxide co-treated with Azoxymethane co-treated with Dextran Sulfate] results in decreased expression of CMA1 mRNA (PMID 29950665)
- [titanium dioxide co-treated with Azoxymethane co-treated with Dextran Sulfate] results in increased expression of CMAS mRNA (PMID 29950665)
- [titanium dioxide co-treated with Azoxymethane co-treated with Dextran Sulfate] results in decreased expression of CNGA4 mRNA (PMID 29950665)
- [titanium dioxide co-treated with Azoxymethane co-treated with Dextran Sulfate] results in increased expression of CNR2 mRNA (PMID 29950665)
- Resveratrol inhibits the reaction [titanium dioxide results in increased expression of CNST mRNA] (PMID 31298478)
- [titanium dioxide co-treated with Azoxymethane co-treated with Dextran Sulfate] results in decreased expression of CNTFR mRNA (PMID 29950665)
- [titanium dioxide co-treated with Azoxymethane co-treated with Dextran Sulfate] results in decreased expression of CNTN1 mRNA (PMID 29950665)
- [titanium dioxide co-treated with Azoxymethane co-treated with Dextran Sulfate] results in decreased expression of COL11A1 mRNA (PMID 29950665)
- [titanium dioxide co-treated with Azoxymethane co-treated with Dextran Sulfate] results in decreased expression of COL14A1 mRNA (PMID 29950665)
- [titanium dioxide co-treated with Azoxymethane co-treated with Dextran Sulfate] results in decreased expression of COL18A1 mRNA (PMID 29950665)
- [titanium dioxide co-treated with Azoxymethane co-treated with Dextran Sulfate] results in decreased expression of COL1A1 mRNA (PMID 29950665)
- [titanium dioxide co-treated with Azoxymethane co-treated with Dextran Sulfate] results in decreased expression of COL23A1 mRNA (PMID 29950665)
- [titanium dioxide co-treated with Azoxymethane co-treated with Dextran Sulfate] results in decreased expression of COL28A1 mRNA (PMID 29950665)
- [titanium dioxide co-treated with Azoxymethane co-treated with Dextran Sulfate] results in decreased expression of COL4A1 mRNA (PMID 29950665)
- [titanium dioxide co-treated with Azoxymethane co-treated with Dextran Sulfate] results in decreased expression of COL4A2 mRNA (PMID 29950665)
- [titanium dioxide co-treated with Azoxymethane co-treated with Dextran Sulfate] results in decreased expression of COL5A1 mRNA (PMID 29950665)
- [titanium dioxide co-treated with Azoxymethane co-treated with Dextran Sulfate] results in decreased expression of COL5A2 mRNA (PMID 29950665)
- [titanium dioxide co-treated with Azoxymethane co-treated with Dextran Sulfate] results in decreased expression of COL8A1 mRNA (PMID 29950665)
- [titanium dioxide co-treated with Azoxymethane co-treated with Dextran Sulfate] results in decreased expression of CP mRNA (PMID 29950665)
- [titanium dioxide co-treated with Azoxymethane co-treated with Dextran Sulfate] results in decreased expression of CPA1 mRNA (PMID 29950665)
- [titanium dioxide co-treated with Azoxymethane co-treated with Dextran Sulfate] results in increased expression of CPB2 mRNA (PMID 29950665)
- Resveratrol inhibits the reaction [titanium dioxide results in increased expression of CREB3L2 mRNA] (PMID 31298478)
- Resveratrol inhibits the reaction [titanium dioxide results in increased expression of CRELD2 mRNA] (PMID 31298478)
- [titanium dioxide co-treated with Azoxymethane co-treated with Dextran Sulfate] results in increased expression of CRHR1 mRNA (PMID 29950665)
- [titanium dioxide co-treated with Azoxymethane co-treated with Dextran Sulfate] results in decreased expression of CRHR2 mRNA (PMID 29950665)
- Vitamin E inhibits the reaction [titanium dioxide results in increased expression of CRP protein] (PMID 30626778)
- [titanium dioxide co-treated with Azoxymethane co-treated with Dextran Sulfate] results in decreased expression of CRTAP mRNA (PMID 29950665)
- [titanium dioxide co-treated with Azoxymethane co-treated with Dextran Sulfate] results in decreased expression of CSF1 mRNA (PMID 29950665)
- [titanium dioxide co-treated with Azoxymethane co-treated with Dextran Sulfate] results in decreased expression of CSF2 mRNA (PMID 29950665)
- [titanium dioxide co-treated with Azoxymethane co-treated with Dextran Sulfate] results in decreased expression of CSF2RB2 mRNA (PMID 29950665)
- [titanium dioxide co-treated with Azoxymethane co-treated with Dextran Sulfate] results in increased expression of CSF3R mRNA (PMID 29950665)
- Resveratrol inhibits the reaction [titanium dioxide results in decreased expression of CTCFLOS mRNA] (PMID 31298478)
- [titanium dioxide co-treated with Azoxymethane co-treated with Dextran Sulfate] results in decreased expression of CTSK mRNA (PMID 29950665)
- [titanium dioxide co-treated with Azoxymethane co-treated with Dextran Sulfate] results in decreased expression of CTSL mRNA (PMID 29950665)
- [titanium dioxide co-treated with Azoxymethane co-treated with Dextran Sulfate] results in increased expression of CUBN mRNA (PMID 29950665)
- [titanium dioxide co-treated with Azoxymethane co-treated with Dextran Sulfate] results in increased expression of CX3CR1 mRNA (PMID 29950665)
- [titanium dioxide co-treated with Azoxymethane co-treated with Dextran Sulfate] results in increased expression of CXADR mRNA (PMID 29950665)
- [titanium dioxide co-treated with Azoxymethane co-treated with Dextran Sulfate] results in decreased expression of CXCL1 mRNA (PMID 29950665)
- [titanium dioxide co-treated with Silicon Dioxide] results in increased expression of CXCL1 protein (PMID 19875681)
- [titanium dioxide co-treated with Azoxymethane co-treated with Dextran Sulfate] results in decreased expression of CXCL14 mRNA (PMID 29950665)
- [titanium dioxide co-treated with Azoxymethane co-treated with Dextran Sulfate] results in decreased expression of CXCL5 mRNA (PMID 29950665)
- Vitamin E inhibits the reaction [titanium dioxide results in increased secretion of CXCL8 protein] (PMID 30626778)
- [titanium dioxide co-treated with Azoxymethane co-treated with Dextran Sulfate] results in decreased expression of CXCR2 mRNA (PMID 29950665)
- [titanium dioxide co-treated with Azoxymethane co-treated with Dextran Sulfate] results in decreased expression of CYFIP1 mRNA (PMID 29950665)
- [titanium dioxide co-treated with Azoxymethane co-treated with Dextran Sulfate] results in decreased expression of CYFIP2 mRNA (PMID 29950665)
- [[titanium dioxide results in decreased expression of CYP17A1 mRNA] co-treated with [titanium dioxide results in decreased expression of HSD17B10 mRNA]] results in increased chemical synthesis of Testosterone (PMID 24241477)
- [titanium dioxide results in increased expression of CYP19A1 mRNA] which results in increased metabolism of Testosterone (PMID 24241477)
- [titanium dioxide co-treated with Azoxymethane co-treated with Dextran Sulfate] results in increased expression of CYP21A1 mRNA (PMID 29950665)
- Resveratrol inhibits the reaction [titanium dioxide results in decreased expression of CYP26A1 mRNA] (PMID 31298478)
- [titanium dioxide co-treated with Azoxymethane co-treated with Dextran Sulfate] results in increased expression of CYP27B1 mRNA (PMID 29950665)
- Resveratrol inhibits the reaction [titanium dioxide results in decreased expression of CYP2A12 mRNA] (PMID 31298478)
- [titanium dioxide co-treated with Azoxymethane co-treated with Dextran Sulfate] results in decreased expression of CYP2B10 mRNA (PMID 29950665)
- [titanium dioxide co-treated with Azoxymethane co-treated with Dextran Sulfate] results in increased expression of CYP2B13 mRNA (PMID 29950665)
- Resveratrol inhibits the reaction [titanium dioxide results in increased expression of CYP2B9 mRNA] (PMID 31298478)
- Resveratrol inhibits the reaction [titanium dioxide results in decreased expression of CYP2C23 mRNA] (PMID 31298478)
- [titanium dioxide co-treated with Azoxymethane co-treated with Dextran Sulfate] results in decreased expression of CYP2C23 mRNA (PMID 29950665)
- Resveratrol inhibits the reaction [titanium dioxide results in increased expression of CYP2C29 mRNA] (PMID 31298478)
- [titanium dioxide co-treated with Azoxymethane co-treated with Dextran Sulfate] results in increased expression of CYP2C29 mRNA (PMID 29950665)
- Resveratrol inhibits the reaction [titanium dioxide results in increased expression of CYP2C38 mRNA] (PMID 31298478)
- [titanium dioxide co-treated with Azoxymethane co-treated with Dextran Sulfate] results in increased expression of CYP2C38 mRNA (PMID 29950665)
- Resveratrol inhibits the reaction [titanium dioxide results in increased expression of CYP2C39 mRNA] (PMID 31298478)
- [titanium dioxide co-treated with Azoxymethane co-treated with Dextran Sulfate] results in increased expression of CYP2C40 mRNA (PMID 29950665)
- [titanium dioxide co-treated with Azoxymethane co-treated with Dextran Sulfate] results in increased expression of CYP2C50 mRNA (PMID 29950665)
- [titanium dioxide co-treated with Azoxymethane co-treated with Dextran Sulfate] results in increased expression of CYP2C55 mRNA (PMID 29950665)
- [titanium dioxide co-treated with Azoxymethane co-treated with Dextran Sulfate] results in increased expression of CYP2C65 mRNA (PMID 29950665)
- [titanium dioxide co-treated with Azoxymethane co-treated with Dextran Sulfate] results in increased expression of CYP2C66 mRNA (PMID 29950665)
- [titanium dioxide co-treated with Azoxymethane co-treated with Dextran Sulfate] results in increased expression of CYP2C67 mRNA (PMID 29950665)
- [titanium dioxide co-treated with Azoxymethane co-treated with Dextran Sulfate] results in increased expression of CYP2C68 mRNA (PMID 29950665)
- [titanium dioxide co-treated with Azoxymethane co-treated with Dextran Sulfate] results in increased expression of CYP2C69 mRNA (PMID 29950665)
- [titanium dioxide co-treated with Azoxymethane co-treated with Dextran Sulfate] results in increased expression of CYP2D10 mRNA (PMID 29950665)
- [titanium dioxide co-treated with Azoxymethane co-treated with Dextran Sulfate] results in increased expression of CYP2D11 mRNA (PMID 29950665)
- [titanium dioxide co-treated with Azoxymethane co-treated with Dextran Sulfate] results in increased expression of CYP2D12 mRNA (PMID 29950665)
- [titanium dioxide co-treated with Azoxymethane co-treated with Dextran Sulfate] results in increased expression of CYP2D26 mRNA (PMID 29950665)
- [titanium dioxide co-treated with Azoxymethane co-treated with Dextran Sulfate] results in increased expression of CYP2D9 mRNA (PMID 29950665)
- [titanium dioxide co-treated with Azoxymethane co-treated with Dextran Sulfate] results in increased expression of CYP2J13 mRNA (PMID 29950665)
- [titanium dioxide co-treated with Azoxymethane co-treated with Dextran Sulfate] results in increased expression of CYP2J6 mRNA (PMID 29950665)
- [titanium dioxide co-treated with Azoxymethane co-treated with Dextran Sulfate] results in increased expression of CYP2J8 mRNA (PMID 29950665)
- [titanium dioxide co-treated with Azoxymethane co-treated with Dextran Sulfate] results in increased expression of CYP2J9 mRNA (PMID 29950665)
- [titanium dioxide co-treated with Azoxymethane co-treated with Dextran Sulfate] results in increased expression of CYP2R1 mRNA (PMID 29950665)
- [titanium dioxide co-treated with Azoxymethane co-treated with Dextran Sulfate] results in increased expression of CYP2S1 mRNA (PMID 29950665)
- Resveratrol inhibits the reaction [titanium dioxide results in increased expression of CYP3A11 mRNA] (PMID 31298478)
- [titanium dioxide co-treated with Azoxymethane co-treated with Dextran Sulfate] results in increased expression of CYP3A11 mRNA (PMID 29950665)
- [titanium dioxide co-treated with Azoxymethane co-treated with Dextran Sulfate] results in increased expression of CYP3A13 mRNA (PMID 29950665)
- [titanium dioxide co-treated with Azoxymethane co-treated with Dextran Sulfate] results in increased expression of CYP3A16 mRNA (PMID 29950665)
- Resveratrol inhibits the reaction [titanium dioxide results in increased expression of CYP4A10 mRNA] (PMID 31298478)
- [titanium dioxide co-treated with Azoxymethane co-treated with Dextran Sulfate] results in increased expression of CYP4A10 mRNA (PMID 29950665)
- Resveratrol inhibits the reaction [titanium dioxide results in increased expression of CYP4A14 mRNA] (PMID 31298478)
- [titanium dioxide co-treated with Azoxymethane co-treated with Dextran Sulfate] results in increased expression of CYP4A14 mRNA (PMID 29950665)
- Resveratrol inhibits the reaction [titanium dioxide results in decreased expression of CYP4A32 mRNA] (PMID 31298478)
- [titanium dioxide co-treated with Azoxymethane co-treated with Dextran Sulfate] results in increased expression of CYP4B1 mRNA (PMID 29950665)
- [titanium dioxide co-treated with Azoxymethane co-treated with Dextran Sulfate] results in increased expression of CYP4F13 mRNA (PMID 29950665)
- [titanium dioxide co-treated with Azoxymethane co-treated with Dextran Sulfate] results in increased expression of CYP4F14 mRNA (PMID 29950665)
- [titanium dioxide co-treated with Azoxymethane co-treated with Dextran Sulfate] results in increased expression of CYP4F17 mRNA (PMID 29950665)
- [titanium dioxide co-treated with Azoxymethane co-treated with Dextran Sulfate] results in decreased expression of CYP4F39 mRNA (PMID 29950665)
- [titanium dioxide co-treated with Azoxymethane co-treated with Dextran Sulfate] results in increased expression of CYP4F40 mRNA (PMID 29950665)
- Resveratrol promotes the reaction [titanium dioxide results in decreased expression of CYP7A1 mRNA] (PMID 31298478)
- Resveratrol inhibits the reaction [titanium dioxide results in decreased expression of CYP7B1 mRNA] (PMID 31298478)
- [titanium dioxide co-treated with Azoxymethane co-treated with Dextran Sulfate] results in decreased expression of CYP7B1 mRNA (PMID 29950665)
- Lutein inhibits the reaction [titanium dioxide results in decreased expression of DAZL mRNA] (PMID 39580016)
- [titanium dioxide co-treated with Azoxymethane co-treated with Dextran Sulfate] results in decreased expression of DCN mRNA (PMID 29950665)
- 4-phenylbutyric acid inhibits the reaction [titanium dioxide results in increased expression of DDIT3 mRNA] (PMID 31298478)
- 4-phenylbutyric acid inhibits the reaction [titanium dioxide results in increased expression of DDIT3 protein] (PMID 31298478)
- [titanium dioxide co-treated with Azoxymethane co-treated with Dextran Sulfate] results in decreased expression of DDR2 mRNA (PMID 29950665)
- Resveratrol inhibits the reaction [titanium dioxide results in increased expression of DERL3 mRNA] (PMID 31298478)
- [titanium dioxide co-treated with Azoxymethane co-treated with Dextran Sulfate] results in decreased expression of DGKB mRNA (PMID 29950665)
- [titanium dioxide co-treated with Azoxymethane co-treated with Dextran Sulfate] results in increased expression of DGKI mRNA (PMID 29950665)
- Resveratrol inhibits the reaction [titanium dioxide results in increased expression of DIO1 mRNA] (PMID 31298478)
- [titanium dioxide co-treated with Azoxymethane co-treated with Dextran Sulfate] results in decreased expression of DLK1 mRNA (PMID 29950665)
- Resveratrol inhibits the reaction [titanium dioxide results in increased expression of DNAJB1 mRNA] (PMID 31298478)
- Resveratrol inhibits the reaction [titanium dioxide results in increased expression of DNAJB4 mRNA] (PMID 31298478)
- Resveratrol inhibits the reaction [titanium dioxide results in increased expression of DNAJB9 mRNA] (PMID 31298478)
- [titanium dioxide co-treated with Azoxymethane co-treated with Dextran Sulfate] results in decreased expression of DNM1 mRNA (PMID 29950665)
- [titanium dioxide co-treated with Azoxymethane co-treated with Dextran Sulfate] results in decreased expression of DNM3 mRNA (PMID 29950665)
- [titanium dioxide co-treated with Azoxymethane co-treated with Dextran Sulfate] results in decreased expression of DOK2 mRNA (PMID 29950665)
- [titanium dioxide co-treated with Azoxymethane co-treated with Dextran Sulfate] results in decreased expression of DPEP2 mRNA (PMID 29950665)
- [titanium dioxide co-treated with Azoxymethane co-treated with Dextran Sulfate] results in increased expression of DPYD mRNA (PMID 29950665)
- [titanium dioxide co-treated with Azoxymethane co-treated with Dextran Sulfate] results in increased expression of DRD4 mRNA (PMID 29950665)
- [titanium dioxide co-treated with Azoxymethane co-treated with Dextran Sulfate] results in increased expression of DRD5 mRNA (PMID 29950665)
- [titanium dioxide co-treated with Azoxymethane co-treated with Dextran Sulfate] results in decreased expression of DTX1 mRNA (PMID 29950665)
- Resveratrol inhibits the reaction [titanium dioxide results in increased expression of DUSP1 mRNA] (PMID 31298478)
- [titanium dioxide co-treated with Azoxymethane co-treated with Dextran Sulfate] results in increased expression of ECI1 mRNA (PMID 29950665)
- [titanium dioxide co-treated with Azoxymethane co-treated with Dextran Sulfate] results in decreased expression of EDA mRNA (PMID 29950665)
- [titanium dioxide co-treated with Azoxymethane co-treated with Dextran Sulfate] results in decreased expression of EDA2R mRNA (PMID 29950665)
- [titanium dioxide co-treated with Azoxymethane co-treated with Dextran Sulfate] results in decreased expression of EDN1 mRNA (PMID 29950665)
- [titanium dioxide co-treated with Azoxymethane co-treated with Dextran Sulfate] results in increased expression of EDN2 mRNA (PMID 29950665)
- [titanium dioxide co-treated with Azoxymethane co-treated with Dextran Sulfate] results in decreased expression of EDNRA mRNA (PMID 29950665)
- [titanium dioxide co-treated with Azoxymethane co-treated with Dextran Sulfate] results in decreased expression of EFEMP2 mRNA (PMID 29950665)
- [titanium dioxide co-treated with Azoxymethane co-treated with Dextran Sulfate] results in increased expression of EHHADH mRNA (PMID 29950665)
- Resveratrol inhibits the reaction [titanium dioxide results in increased expression of EIF2AK3 mRNA] (PMID 31298478)
- [titanium dioxide co-treated with Azoxymethane co-treated with Dextran Sulfate] results in decreased expression of ELANE mRNA (PMID 29950665)
- [titanium dioxide co-treated with Azoxymethane co-treated with Dextran Sulfate] results in decreased expression of ELMO2 mRNA (PMID 29950665)
- Resveratrol inhibits the reaction [titanium dioxide results in decreased expression of ELOVL3 mRNA] (PMID 31298478)
- [titanium dioxide co-treated with Azoxymethane co-treated with Dextran Sulfate] results in decreased expression of EP300 mRNA (PMID 29950665)
- [titanium dioxide co-treated with Azoxymethane co-treated with Dextran Sulfate] results in increased expression of ERBB2 mRNA (PMID 29950665)
- [titanium dioxide co-treated with Azoxymethane co-treated with Dextran Sulfate] results in increased expression of ERBB3 mRNA (PMID 29950665)
- [titanium dioxide co-treated with Azoxymethane co-treated with Dextran Sulfate] results in decreased expression of ERBB4 mRNA (PMID 29950665)
- [titanium dioxide co-treated with Azoxymethane co-treated with Dextran Sulfate] results in decreased expression of ESAM mRNA (PMID 29950665)
- [titanium dioxide co-treated with Azoxymethane co-treated with Dextran Sulfate] results in decreased expression of ESR1 mRNA (PMID 29950665)
- [titanium dioxide co-treated with Azoxymethane co-treated with Dextran Sulfate] results in decreased expression of EVL mRNA (PMID 29950665)
- [titanium dioxide co-treated with Azoxymethane co-treated with Dextran Sulfate] results in decreased expression of F10 mRNA (PMID 29950665)
- [titanium dioxide co-treated with Azoxymethane co-treated with Dextran Sulfate] results in decreased expression of F13A1 mRNA (PMID 29950665)
- [titanium dioxide co-treated with Azoxymethane co-treated with Dextran Sulfate] results in decreased expression of F2R mRNA (PMID 29950665)
- [titanium dioxide co-treated with Azoxymethane co-treated with Dextran Sulfate] results in increased expression of F2RL1 mRNA (PMID 29950665)
- [titanium dioxide co-treated with Azoxymethane co-treated with Dextran Sulfate] results in decreased expression of F5 mRNA (PMID 29950665)
- [titanium dioxide co-treated with Azoxymethane co-treated with Dextran Sulfate] results in increased expression of FABP6 mRNA (PMID 29950665)
- Resveratrol inhibits the reaction [titanium dioxide results in increased expression of FAM13A mRNA] (PMID 31298478)
- [titanium dioxide co-treated with Azoxymethane co-treated with Dextran Sulfate] results in decreased expression of FBLN2 mRNA (PMID 29950665)
- [titanium dioxide co-treated with Azoxymethane co-treated with Dextran Sulfate] results in decreased expression of FBLN5 mRNA (PMID 29950665)
- [titanium dioxide co-treated with Azoxymethane co-treated with Dextran Sulfate] results in decreased expression of FBN1 mRNA (PMID 29950665)
- [titanium dioxide co-treated with Azoxymethane co-treated with Dextran Sulfate] results in decreased expression of FCER1G mRNA (PMID 29950665)
- [titanium dioxide co-treated with Azoxymethane co-treated with Dextran Sulfate] results in decreased expression of FCGR1 mRNA (PMID 29950665)
- [titanium dioxide co-treated with Azoxymethane co-treated with Dextran Sulfate] results in decreased expression of FCGR2B mRNA (PMID 29950665)
- [titanium dioxide co-treated with Azoxymethane co-treated with Dextran Sulfate] results in decreased expression of FCGR3 mRNA (PMID 29950665)
- [titanium dioxide co-treated with Azoxymethane co-treated with Dextran Sulfate] results in decreased expression of FCGR4 mRNA (PMID 29950665)
- [titanium dioxide co-treated with Azoxymethane co-treated with Dextran Sulfate] results in increased expression of FCSK mRNA (PMID 29950665)
- [titanium dioxide co-treated with Azoxymethane co-treated with Dextran Sulfate] results in increased expression of FFAR2 mRNA (PMID 29950665)
- [titanium dioxide co-treated with Azoxymethane co-treated with Dextran Sulfate] results in increased expression of FFAR4 mRNA (PMID 29950665)
- [titanium dioxide co-treated with Azoxymethane co-treated with Dextran Sulfate] results in decreased expression of FGF18 mRNA (PMID 29950665)
- [titanium dioxide co-treated with Azoxymethane co-treated with Dextran Sulfate] results in decreased expression of FGF2 mRNA (PMID 29950665)
- Resveratrol inhibits the reaction [titanium dioxide results in increased expression of FGF21 mRNA] (PMID 31298478)
- [titanium dioxide co-treated with Azoxymethane co-treated with Dextran Sulfate] results in increased expression of FGF23 mRNA (PMID 29950665)
- [titanium dioxide co-treated with Azoxymethane co-treated with Dextran Sulfate] results in increased expression of FGF8 mRNA (PMID 29950665)
- [titanium dioxide co-treated with Azoxymethane co-treated with Dextran Sulfate] results in increased expression of FGF9 mRNA (PMID 29950665)
- [titanium dioxide co-treated with Azoxymethane co-treated with Dextran Sulfate] results in decreased expression of FGFR1 mRNA (PMID 29950665)
- Resveratrol inhibits the reaction [titanium dioxide results in increased expression of FICD mRNA] (PMID 31298478)
- [titanium dioxide co-treated with Azoxymethane co-treated with Dextran Sulfate] results in decreased expression of FLT1 mRNA (PMID 29950665)
- [titanium dioxide co-treated with Azoxymethane co-treated with Dextran Sulfate] results in decreased expression of FLT4 mRNA (PMID 29950665)
- [titanium dioxide co-treated with Azoxymethane co-treated with Dextran Sulfate] results in decreased expression of FMO1 mRNA (PMID 29950665)
- [titanium dioxide co-treated with Azoxymethane co-treated with Dextran Sulfate] results in decreased expression of FMOD mRNA (PMID 29950665)
- [titanium dioxide co-treated with Azoxymethane co-treated with Dextran Sulfate] results in decreased expression of FN1 mRNA (PMID 29950665)
- [titanium dioxide co-treated with Azoxymethane co-treated with Dextran Sulfate] results in increased expression of FOXA2 mRNA (PMID 29950665)
- [titanium dioxide co-treated with Azoxymethane co-treated with Dextran Sulfate] results in increased expression of FOXA3 mRNA (PMID 29950665)
- [titanium dioxide co-treated with Azoxymethane co-treated with Dextran Sulfate] results in increased expression of FOXO3 mRNA (PMID 29950665)
- [titanium dioxide co-treated with Azoxymethane co-treated with Dextran Sulfate] results in decreased expression of FOXO4 mRNA (PMID 29950665)
- [titanium dioxide co-treated with Azoxymethane co-treated with Dextran Sulfate] results in increased expression of FPGT mRNA (PMID 29950665)
- [titanium dioxide co-treated with Azoxymethane co-treated with Dextran Sulfate] results in decreased expression of FPR1 mRNA (PMID 29950665)
- [titanium dioxide co-treated with Azoxymethane co-treated with Dextran Sulfate] results in decreased expression of FPR2 mRNA (PMID 29950665)
- [titanium dioxide co-treated with Azoxymethane co-treated with Dextran Sulfate] results in increased expression of FPR3 mRNA (PMID 29950665)
- [titanium dioxide co-treated with Azoxymethane co-treated with Dextran Sulfate] affects the expression of FPR-RS6 mRNA (PMID 29950665)
- [titanium dioxide co-treated with Azoxymethane co-treated with Dextran Sulfate] results in decreased expression of FSHR mRNA (PMID 29950665)
- [titanium dioxide co-treated with Azoxymethane co-treated with Dextran Sulfate] results in decreased expression of FST mRNA (PMID 29950665)
- [titanium dioxide co-treated with Azoxymethane co-treated with Dextran Sulfate] results in decreased expression of FSTL3 mRNA (PMID 29950665)
- [titanium dioxide co-treated with Azoxymethane co-treated with Dextran Sulfate] results in decreased expression of FXYD1 mRNA (PMID 29950665)
- [titanium dioxide co-treated with Azoxymethane co-treated with Dextran Sulfate] results in decreased expression of FXYD3 mRNA (PMID 29950665)
- [titanium dioxide co-treated with Azoxymethane co-treated with Dextran Sulfate] results in decreased expression of FXYD4 mRNA (PMID 29950665)
- [titanium dioxide co-treated with Azoxymethane co-treated with Dextran Sulfate] results in decreased expression of FYN mRNA (PMID 29950665)
- [titanium dioxide co-treated with Azoxymethane co-treated with Dextran Sulfate] results in decreased expression of FZD1 mRNA (PMID 29950665)
- [titanium dioxide co-treated with Azoxymethane co-treated with Dextran Sulfate] results in decreased expression of FZD4 mRNA (PMID 29950665)
